A drug group

Name of this drug group: Butamben
KEGG drug group DG02875

Members:
  D00730  Butamben (USP)
  D03183  Butamben picrate (USAN)
